Pathway figure: POL-P3b-induced protection against tumor-induced intestinal DC apoptosis through the cross talk between TLR4/PI3K/AKT and NFKB signaling pathway
Paper: Anti-cervical carcinoma effect of Portulaca oleracea L. polysaccharides by oral administration on intestinal dendritic cells. Rui Zhao, et al. BMC Complement Altern Med. 2019;19:161. PMC6612141, Fig. 6
Possible Homo sapiens genes, matched automatically to the figure's text: PIK3CD, BMPR2, PIK3CB, AKT2, NFKB1, PIK3R5, PIK3R4, PIK3CA, AKT3, PIK3R3, TLR4, PIK3CG, AKT1, PIK3R6

Caption: POL-P3b-induced protection against tumor-induced intestinal DC apoptosis through the cross talk between TLR4/PI3K/AKT and NF-κB signaling pathway
